Type: protein
Organism: Homo sapiens

Targets:
[this protein] up-regulates Cell_growth (phenotype) (indirect). PMID 15829981
[this protein] up-regulates G1/S_transition (phenotype) (indirect). PMID 15829981
[this protein] up-regulates Proliferation (phenotype) (indirect). PMID 15829981
[this protein] represses the expression of WT1 by transcriptional regulation (indirect). PMID 19082485

Regulator: CCNA1
Identifier: P78396
Protein name: Cyclin-A1